Pathway figure: General overview of the aspartate pathway in the genus Bacillus ()
Paper: Overexpression of Wild-Type Aspartokinase Increases l-Lysine Production in the Thermotolerant Methylotrophic Bacterium Bacillus methanolicus . Øyvind M. Jakobsen, et al. Appl Environ Microbiol. 2009 Feb;75(3):652-661. PMC2632123, F1

Caption: General overview of the aspartate pathway in the genus Bacillus (). The major metabolic functions of the end products are indicated in parentheses. B. methanolicus genes sequenced and described in this work are underlined.
